Ceramide-2 Phytosphingosine:n-C26:0) (cpd15225) in ModelSEED biochemistry

formula C44H89NO4, charge 0, mass 695.0

Synonyms: Ceramide-2 (Phytosphingosine:n-C26:0)

BiGG cer2_26

Formed in:
- Phytosphingosine + Hexacosanoyl-CoA <=> CoA + 2 H+ + Ceramide-2 Phytosphingosine:n-C26:0) (rxn09602)
- NADPH + O2 + H+ + Ceramide-1 Sphinganine:n-C26:0) <=> H2O + NADP + Ceramide-2 Phytosphingosine:n-C26:0) (rxn09608)
- Ceramide-2 Phytosphingosine:n-C26:0) [inside] <=> Ceramide-2 Phytosphingosine:n-C26:0) [outside] (rxn13238)
- H2O + 0.01 Inositol phosphorylceramide, ceramide-2 (26C), yeast-specific <=> H+ + Inositol 1-phosphate + Ceramide-2 Phytosphingosine:n-C26:0) (rxn13329)
- H2O + 0.01 mannose-(inositol-P)2-ceramide, ceramide-2 (26C), yeast-specific <=> H+ + Ceramide-2 Phytosphingosine:n-C26:0) + Mannose-(inositol-P)2 (rxn13350)
- H2O + 0.01 mannose-inositol phosphorylceramide, ceramide-2 (26C), yeast-specific <=> H+ + Ceramide-2 Phytosphingosine:n-C26:0) + mannose-1D-myo-Inositol 1-phosphate (rxn13356)
Consumed in:
- 0.01 1-Phosphatidyl-myo-inositol + Ceramide-2 Phytosphingosine:n-C26:0) <=> 0.01 1,2-Diacylglycerol, yeast-specific + 0.01 Inositol phosphorylceramide, ceramide-2 (26C), yeast-specific (rxn09596)
- NADPH + O2 + H+ + Ceramide-2 Phytosphingosine:n-C26:0) <=> H2O + NADP + Ceramide-3 Phytosphingosine:n-C26:0OH) (rxn09600)